Equation: 5-amino-1-(5-phospho-D-ribosyl)imidazole-4-carboxylate + H(+) = 5-amino-1-(5-phospho-beta-D-ribosyl)imidazole + CO2
Left side:
- 5-amino-1-(5-phospho-D-ribosyl)imidazole-4-carboxylate [5-amino-1-(5-phosphonato-D-ribosyl)imidazolium-4-carboxylate(2−)]: CHEBI:77657; formula C9H12N3O9P, charge -2; SMILES Nc1c(C(=O)[O-])[nH+]cn1[C@@H]1O[C@H](COP(=O)([O-])[O-])[C@@H](O)[C@H]1O
- H(+) [hydron]: CHEBI:15378; formula H, charge 1; SMILES [H+]
Right side:
- 5-amino-1-(5-phospho-beta-D-ribosyl)imidazole [5-amino-1-(5-phosphonato-β-D-ribosyl)imidazol-3-ium]: CHEBI:137981; formula C8H13N3O7P, charge -1; SMILES Nc1c[nH+]cn1[C@@H]1O[C@H](COP(=O)([O-])[O-])[C@@H](O)[C@H]1O
- CO2 [carbon dioxide]: CHEBI:16526; formula CO2, charge 0; SMILES O=C=O
Reaction SMILES (left to right): NC1=C(C(=O)[O-])[NH+]=CN1[C@@H]1O[C@H](COP(=O)([O-])[O-])[C@@H](O)[C@H]1O.[H+]>>NC1=C[NH+]=CN1[C@@H]1O[C@H](COP(=O)([O-])[O-])[C@@H](O)[C@H]1O.O=C=O
Status: approved, chemically balanced.

Enzymes curated in Swiss-Prot (20 proteins, 20 organisms):
- Drosophila melanogaster (Fruit fly): Paics (Q9I7S8; physiological direction right-to-left; experimental; PMID:10757766)
- Homo sapiens (Human): PAICS (P22234; physiological direction right-to-left; experimental; PMID:17224163, PMID:31600779)
- Treponema denticola (strain ATCC 35405 / DSM 14222 / CIP 103919 / JCM 8153 / KCTC 15104): purE (Q73PV9; experimental; PMID:21548610)
- Archaeoglobus fulgidus (strain ATCC 49558 / DSM 4304 / JCM 9628 / NBRC 100126 / VC-16): purE (O28997; by sequence model)
- Caenorhabditis elegans: paic-1 (Q10457)
- Candida albicans (strain SC5314 / ATCC MYA-2876) (Yeast): ADE2 (Q92210)
- Candida glabrata (strain ATCC 2001 / BCRC 20586 / JCM 3761 / NBRC 0622 / NRRL Y-65 / CBS 138) (Yeast) (Nakaseomyces glabratus): ADE2 (O74197; curator inference; PMID:9602176)
- Cryptococcus deneoformans (strain B-3501A) (Cryptococcus neoformans var. neoformans serotype D): ADE2 (P0CQ37)
- Cryptococcus deneoformans (strain JEC21 / ATCC MYA-565) (Cryptococcus neoformans var. neoformans serotype D): ADE2 (P0CQ36)
- Cryptococcus neoformans (strain H99 / ATCC 208821 / CBS 10515 / FGSC 9487) (Cryptococcus neoformans var. grubii serotype A): ADE2 (P0C017)
- Dictyostelium discoideum (Social amoeba): purC/E (Q54QE4)
- Gallus gallus (Chicken): AIRC (P38024)
- Mus musculus (Mouse): Paics (Q9DCL9; physiological direction right-to-left; by similarity)
- Ogataea methanolica (Yeast) (Pichia methanolica): ADE1 (Q01930)
- Pongo abelii (Sumatran orangutan) (Pongo pygmaeus abelii): PAICS (Q5RB59; physiological direction right-to-left; by similarity)
- Rattus norvegicus (Rat): Paics (P51583; physiological direction right-to-left; by similarity)
- Saccharomyces cerevisiae (strain ATCC 204508 / S288c) (Baker's yeast): ADE2 (P21264)
- Schizosaccharomyces pombe (strain 972 / ATCC 24843) (Fission yeast): ade6 (P15567)
- Schwanniomyces occidentalis (Yeast) (Debaryomyces occidentalis): ADE2 (P50504)
- Vigna aconitifolia (Moth bean) (Phaseolus aconitifolius): PURKE (P55195)

Literature: PMID:9500840, PMID:21548610, PMID:17224163, PMID:7918411

Enzyme classification: EC 4.1.1.21, phosphoribosylaminoimidazole carboxylase
Gene Ontology function: GO:0004638 phosphoribosylaminoimidazole carboxylase activity
Cross-references: Reactome R-HSA-73806.5; MetaCyc AIRCARBOXY-RXN; KEGG R04209
Rhea entry RHEA:10792.
